ammonia oxidation I (aerobic)

Source: MetaCyc pathway diagram

Identifier: AMMOXID-PWY

Processes:
1. A(H2) + O2 + ammonia => hydroxylamine + H2O + A
   catalysed by: PMMOH (PmoA, PmoB, PmoC); ammonia monooxygenase (ammonia monooxygenase α subunit, ammonia monooxygenase β subunit) (needs or is activated by Cu2+ [membrane]) (inhibited by allylthiourea [membrane], diethyldithiocarbamate [membrane]); AMO (AmoB, AmoA, AmoC) (needs or is activated by Fe2+, Zn2+, Cu2+) (inhibited by hydrogen cyanide, nitrapyrin, allylthiourea, xanthate, carbon disulfide, acetylene)
2. hydroxylamine + 4 an oxidized c-type cytochrome [extracellular region] + H2O => nitrite + 4 a reduced c-type cytochrome [extracellular region] + 5 H+
   catalysed by: Otr [outer membrane-bounded periplasmic space]; CytL; Hao (needs or is activated by p-hydroxymercuribenzoate, atabrine) (inhibited by diethyldithiocarbamate, 2,2'-dipyridyl, salicylaldoxime, allylthiourea, o-phenanthroline, hydrazine); CytL (needs or is activated by phenazine methosulfate [outer membrane-bounded periplasmic space], 8-hydroxyquinoline [outer membrane-bounded periplasmic space], hydrogen cyanide [outer membrane-bounded periplasmic space])
